Organism: Ectopseudomonas mendocina (strain ymp) (Pseudomonas mendocina)

Sub-pathway: S-adenosyl-L-methionine from L-methionine
Step 1 of 1: S-adenosylmethionine synthase, gene metK (Pmen_0454), UniProt A4XPF8, EC 2.5.1.6
  L-methionine + ATP + H2O = S-adenosyl-L-methionine + phosphate + diphosphate [RHEA:21080]
  Cofactors: Mg(2+), K(+)
  Location: Cytoplasm
  Function: Catalyzes the formation of S-adenosylmethionine (AdoMet) from methionine and ATP. The overall synthetic reaction is composed of two sequential steps, AdoMet formation and the subsequent tripolyphosphate hydrolysis which occurs prior to release of AdoMet from the enzyme.
  Evidence for the pathway: by sequence model

Pathway: S-adenosyl-L-methionine biosynthesis (amino-acid biosynthesis) in Ectopseudomonas mendocina (strain ymp) (Pseudomonas mendocina).
